Minocycline hydrochloride (JP18/USP)
KEGG drug D00850
Also called: Arestin (TN); Dynacin (TN); Minocin (TN); Solodyn (TN)

Properties:
  Formula: C23H27N3O7. HCl
  Exact mass: 493.1616
  Mol weight: 493.94

Efficacy:
  Antibacterial, Protein biosynthesis inhibitor

Diseases:
  Rocky Mountain spotted fever
  Typhus fever
  Q fever
  Lymphogranuloma venereum
  Psittacosis
  Trachoma
  Relapsing fever
  Chancroid
  Plague
  Tularemia
  Cholera
  Campylobacter fetus infections
  Brucellosis
  Bartonellosis
  Granuloma inguinale
  Syphilis
  Yaws
  Listeriosis
  Anthrax
  Vincent's infection
  Actinomycosis
  Acute intestinal amebiasis
  Acne vulgaris

Targets:
  30S ribosomal subunit

Pathways of the targets:
  Ribosome (ko03010)

Class:
  Antibacterial
  DG01197  Tetracycline antibiotic

Products:
  MINOCYCLINE HYDROCHLORIDE (A-S Medication Solutions), MINOCYCLINE HYDROCHLORIDE (A-S Medication Solutions), MINOCYCLINE HYDROCHLORIDE (A-S Medication Solutions), MINOCYCLINE HYDROCHLORIDE (Actavis Pharma), MINOCYCLINE HYDROCHLORIDE (Advanced Rx Pharmacy of Tennessee), MINOCYCLINE HYDROCHLORIDE (Advanced Rx Pharmacy of Tennessee), MINOCYCLINE HYDROCHLORIDE (American Health Packaging), MINOCYCLINE HYDROCHLORIDE (Aphena Pharma Solutions - Tennessee), MINOCYCLINE HYDROCHLORIDE (Ascend Laboratories), MINOCYCLINE HYDROCHLORIDE (Aurobindo Pharma Limited), MINOCYCLINE HYDROCHLORIDE (Aurobindo Pharma Limited), MINOCYCLINE HYDROCHLORIDE (Aurobindo Pharma Limited), MINOCYCLINE HYDROCHLORIDE (Bryant Ranch Prepack), MINOCYCLINE HYDROCHLORIDE (Bryant Ranch Prepack), MINOCYCLINE HYDROCHLORIDE (Bryant Ranch Prepack), MINOCYCLINE HYDROCHLORIDE (Bryant Ranch Prepack), MINOCYCLINE HYDROCHLORIDE (Bryant Ranch Prepack), MINOCYCLINE HYDROCHLORIDE (Bryant Ranch Prepack), MINOCYCLINE HYDROCHLORIDE (Bryant Ranch Prepack), MINOCYCLINE HYDROCHLORIDE (Bryant Ranch Prepack), MINOCYCLINE HYDROCHLORIDE (Bryant Ranch Prepack), MINOCYCLINE HYDROCHLORIDE (Bryant Ranch Prepack), MINOCYCLINE HYDROCHLORIDE (Bryant Ranch Prepack), MINOCYCLINE HYDROCHLORIDE (Bryant Ranch Prepack), MINOCYCLINE HYDROCHLORIDE (Bryant Ranch Prepack), MINOCYCLINE HYDROCHLORIDE (Bryant Ranch Prepack), MINOCYCLINE HYDROCHLORIDE (Bryant Ranch Prepack), MINOCYCLINE HYDROCHLORIDE (Bryant Ranch Prepack), MINOCYCLINE HYDROCHLORIDE (Bryant Ranch Prepack), MINOCYCLINE HYDROCHLORIDE (Bryant Ranch Prepack), MINOCYCLINE HYDROCHLORIDE (Bryant Ranch Prepack), MINOCYCLINE HYDROCHLORIDE (Bryant Ranch Prepack), MINOCYCLINE HYDROCHLORIDE (Bryant Ranch Prepack), MINOCYCLINE HYDROCHLORIDE (Bryant Ranch Prepack), MINOCYCLINE HYDROCHLORIDE (Bryant Ranch Prepack), MINOCYCLINE HYDROCHLORIDE (Bryant Ranch Prepack), MINOCYCLINE HYDROCHLORIDE (Bryant Ranch Prepack), MINOCYCLINE HYDROCHLORIDE (Bryant Ranch Prepack), MINOCYCLINE HYDROCHLORIDE (Bryant Ranch Prepack), MINOCYCLINE HYDROCHLORIDE (Chartwell RX), MINOCYCLINE HYDROCHLORIDE (Lupin Pharmaceuticals), MINOCYCLINE HYDROCHLORIDE (Major Pharamceuticals), MINOCYCLINE HYDROCHLORIDE (Northwind Health Company), MINOCYCLINE HYDROCHLORIDE (NuCare Pharmaceuticals), MINOCYCLINE HYDROCHLORIDE (NuCare Pharmaceuticals), MINOCYCLINE HYDROCHLORIDE (NuCare Pharmaceuticals), MINOCYCLINE HYDROCHLORIDE (PD-Rx Pharmaceuticals), MINOCYCLINE HYDROCHLORIDE (PD-Rx Pharmaceuticals), MINOCYCLINE HYDROCHLORIDE (PD-Rx Pharmaceuticals), MINOCYCLINE HYDROCHLORIDE (PD-Rx Pharmaceuticals), MINOCYCLINE HYDROCHLORIDE (PD-Rx Pharmaceuticals), MINOCYCLINE HYDROCHLORIDE (Preferred Pharmaceuticals), MINOCYCLINE HYDROCHLORIDE (Proficient Rx LP), MINOCYCLINE HYDROCHLORIDE (Proficient Rx LP), MINOCYCLINE HYDROCHLORIDE (Proficient Rx LP), MINOCYCLINE HYDROCHLORIDE (Proficient Rx LP), MINOCYCLINE HYDROCHLORIDE (Proficient Rx LP), MINOCYCLINE HYDROCHLORIDE (REMEDYREPACK), MINOCYCLINE HYDROCHLORIDE (Strides Pharma Science Limited), MINOCYCLINE HYDROCHLORIDE (Sun Pharmaceutical Industries), MINOCYCLINE HYDROCHLORIDE (Torrent Pharmaceuticals Limited), MINOCYCLINE HYDROCHLORIDE (Torrent Pharmaceuticals Limited), MINOCYCLINE HYDROCHLORIDE (Zydus Lifesciences Limited), MINOCYCLINE HYDROCHLORIDE (Zydus Lifesciences Limited), MINOCYCLINE HYDROCHLORIDE (Zydus Pharmaceuticals (USA)), MINOCYCLINE HYDROCHLORIDE (Zydus Pharmaceuticals USA)

Classification:
  Anatomical Therapeutic Chemical (ATC) classification > A ALIMENTARY TRACT AND METABOLISM > A01 STOMATOLOGICAL PREPARATIONS > A01A STOMATOLOGICAL PREPARATIONS > A01AB Antiinfectives and antiseptics for local oral treatment > A01AB23 Minocycline
  Anatomical Therapeutic Chemical (ATC) classification > D DERMATOLOGICALS > D10 ANTI-ACNE PREPARATIONS > D10A ANTI-ACNE PREPARATIONS FOR TOPICAL USE > D10AF Antiinfectives for treatment of acne > D10AF07 Minocycline
  Anatomical Therapeutic Chemical (ATC) classification > J ANTIINFECTIVES FOR SYSTEMIC USE > J01 ANTIBACTERIALS FOR SYSTEMIC USE > J01A TETRACYCLINES > J01AA Tetracyclines > J01AA08 Minocycline
  USP drug classification > Antibacterials > Tetracyclines > Minocycline
  USP drug classification > Dental and Oral Agents > Minocycline
  USP drug classification > Dermatological Agents > Acne and Rosacea Agents > Acne and Rosacea Agents, Other > Minocycline
  Therapeutic category of drugs in Japan > 2  Agents affecting individual organs > 27  Dental preparations > 276  Antibiotics > 2760  Antibiotics
  Therapeutic category of drugs in Japan > 6  Agents against pathologic organisms and parasites > 61  Antibiotics > 615  Acting mainly on gram-positive bacteria, gram-negative bacteria, rickettsia and chlamydia > 6152  Tetracycline antibiotics
  Drug groups > Antibacterial > DG01197  Tetracycline antibiotic > DG00009  Minocycline
  Drug classes > Antibacterial > DG01197  Tetracycline antibiotic
  Antimicrobials > Antibacterials > Protein biosynthesis inhibitor > Tetracycline
  Drugs listed in the Japanese Pharmacopoeia > Chemicals

Comment:
  Therapeutic category: 2760 6152
  ATC code: A01AB23 D10AF07 J01AA08
  Chemical structure group: DG00009
  Product (DG00009): D00850<JP/US>

Cross-references:
  CAS: 13614-98-7
  PubChem: 7847915
  ChEBI: 50697
  LigandBox: D00850
  NIKKAJI: J280.738F
